MNXR123270: reaction in the MetaNetX namespace

Reaction: 2 S-adenosyl-L-homocysteine + an N6,N6-dimethyladenine in rRNA = 2 S-adenosyl-L-methionine + Adenine in rRNA
Not balanced or not checked.
Compounds:
- S-adenosyl-L-homocysteine (MNXM1102167; chebi:57856), C14H20N6O5S, charge 0, SMILES NC1=NC=NC2=C1N=CN2[C@@H]1O[C@H](CSCC[C@H]([NH3+])C(=O)[O-])[C@@H](O)[C@H]1O
- an N6,N6-dimethyladenine in rRNA (MNXM728427; metacycM:N6N6-Dimethyladenine-Containing-rRNAs), C12H15N5O10P2*2, charge -2, SMILES [*]OP(=O)([O-])OC[C@H]1O[C@@H](N2C=NC3=C(N(C)C)N=CN=C32)[C@H](O)[C@@H]1OP(=O)([O-])O[*]
- S-adenosyl-L-methionine (MNXM1363767; chebi:59789), C15H23N6O5S, charge 1, SMILES C[S+](CC[C@H]([NH3+])C(=O)[O-])C[C@H]1O[C@@H](N2C=NC3=C2N=CN=C3N)[C@H](O)[C@@H]1O
- Adenine in rRNA (MNXM147426; keggC:C20648), C20H30N5O19P3*2, charge 0, SMILES [*][C@@H]1O[C@H](COP(=O)(O)O[C@H]2[C@@H](O)[C@H](N3C=NC4=C(N)N=CN=C43)O[C@@H]2COP(=O)(O)O[C@H]2[C@@H](O)[C@H]([*])O[C@@H]2COP(=O)(O)O)[C@@H](O)[C@H]1O
EC numbers: 2.1.1

The same reaction in each source database:
- MetaCyc RXN0-5437: 2 S-adenosyl-L-methionine + an adenine in rRNA => an N6,N6-dimethyladenine in rRNA + 2 S-adenosyl-L-homocysteine + 2 H+
